IL36G: innate immunity interactions
Curated in InnateDB. Organism: Homo sapiens.

- IL36G physically associates with IL1RAP (physical association). fluorescence technology, T cell, T-lymphocyte cell line, PMID 14734551
- IL36G physically associates with IL1RL2 (physical association). fluorescence technology, T cell, T-lymphocyte cell line, PMID 14734551